2,2',3',4,4',5-hexachlorobiphenyl (part 14 of 17)
Mus musculus, Comparative Toxicogenomics Database, MeSH C029790

- [2,4,4'-trichlorobiphenyl co-treated with 2,5,2',5'-tetrachlorobiphenyl co-treated with 2,4,5,2',5'-pentachlorobiphenyl co-treated with 2,2',3',4,4',5-hexachlorobiphenyl co-treated with 2,4,5,2',4',5'-hexachlorobiphenyl co-treated with PCB 180] results in increased expression of SACS mRNA (PMID 25510870)
- [2,4,4'-trichlorobiphenyl co-treated with 2,5,2',5'-tetrachlorobiphenyl co-treated with 2,4,5,2',5'-pentachlorobiphenyl co-treated with 2,2',3',4,4',5-hexachlorobiphenyl co-treated with 2,4,5,2',4',5'-hexachlorobiphenyl co-treated with PCB 180] results in increased expression of SATB2 mRNA (PMID 25510870)
- [2,4,4'-trichlorobiphenyl co-treated with 2,5,2',5'-tetrachlorobiphenyl co-treated with 2,4,5,2',5'-pentachlorobiphenyl co-treated with 2,2',3',4,4',5-hexachlorobiphenyl co-treated with 2,4,5,2',4',5'-hexachlorobiphenyl co-treated with PCB 180] results in decreased expression of SBSPON mRNA (PMID 25510870)
- [2,4,4'-trichlorobiphenyl co-treated with 2,5,2',5'-tetrachlorobiphenyl co-treated with 2,4,5,2',5'-pentachlorobiphenyl co-treated with 2,2',3',4,4',5-hexachlorobiphenyl co-treated with 2,4,5,2',4',5'-hexachlorobiphenyl co-treated with PCB 180] results in increased expression of SCARF1 mRNA (PMID 25510870)
- [2,4,4'-trichlorobiphenyl co-treated with 2,5,2',5'-tetrachlorobiphenyl co-treated with 2,4,5,2',5'-pentachlorobiphenyl co-treated with 2,2',3',4,4',5-hexachlorobiphenyl co-treated with 2,4,5,2',4',5'-hexachlorobiphenyl co-treated with PCB 180] results in decreased expression of SCD3 mRNA (PMID 25510870)
- [2,4,4'-trichlorobiphenyl co-treated with 2,5,2',5'-tetrachlorobiphenyl co-treated with 2,4,5,2',5'-pentachlorobiphenyl co-treated with 2,2',3',4,4',5-hexachlorobiphenyl co-treated with 2,4,5,2',4',5'-hexachlorobiphenyl co-treated with PCB 180] results in decreased expression of SCGB3A2 mRNA (PMID 25510870)
- [2,4,4'-trichlorobiphenyl co-treated with 2,5,2',5'-tetrachlorobiphenyl co-treated with 2,4,5,2',5'-pentachlorobiphenyl co-treated with 2,2',3',4,4',5-hexachlorobiphenyl co-treated with 2,4,5,2',4',5'-hexachlorobiphenyl co-treated with PCB 180] results in increased expression of SCML2 mRNA (PMID 25510870)
- [2,4,4'-trichlorobiphenyl co-treated with 2,5,2',5'-tetrachlorobiphenyl co-treated with 2,4,5,2',5'-pentachlorobiphenyl co-treated with 2,2',3',4,4',5-hexachlorobiphenyl co-treated with 2,4,5,2',4',5'-hexachlorobiphenyl co-treated with PCB 180] results in decreased expression of SCN1A mRNA (PMID 25510870)
- [2,4,4'-trichlorobiphenyl co-treated with 2,5,2',5'-tetrachlorobiphenyl co-treated with 2,4,5,2',5'-pentachlorobiphenyl co-treated with 2,2',3',4,4',5-hexachlorobiphenyl co-treated with 2,4,5,2',4',5'-hexachlorobiphenyl co-treated with PCB 180] results in decreased expression of SCN1A protein (PMID 25510870)
- [2,4,4'-trichlorobiphenyl co-treated with 2,5,2',5'-tetrachlorobiphenyl co-treated with 2,4,5,2',5'-pentachlorobiphenyl co-treated with 2,2',3',4,4',5-hexachlorobiphenyl co-treated with 2,4,5,2',4',5'-hexachlorobiphenyl co-treated with PCB 180] results in decreased expression of SCN2A mRNA (PMID 25510870)
- [2,4,4'-trichlorobiphenyl co-treated with 2,5,2',5'-tetrachlorobiphenyl co-treated with 2,4,5,2',5'-pentachlorobiphenyl co-treated with 2,2',3',4,4',5-hexachlorobiphenyl co-treated with 2,4,5,2',4',5'-hexachlorobiphenyl co-treated with PCB 180] results in decreased expression of SCN4B mRNA (PMID 25510870)
- [2,4,4'-trichlorobiphenyl co-treated with 2,5,2',5'-tetrachlorobiphenyl co-treated with 2,4,5,2',5'-pentachlorobiphenyl co-treated with 2,2',3',4,4',5-hexachlorobiphenyl co-treated with 2,4,5,2',4',5'-hexachlorobiphenyl co-treated with PCB 180] results in increased expression of SCNN1A mRNA (PMID 25510870)
- [2,4,4'-trichlorobiphenyl co-treated with 2,5,2',5'-tetrachlorobiphenyl co-treated with 2,4,5,2',5'-pentachlorobiphenyl co-treated with 2,2',3',4,4',5-hexachlorobiphenyl co-treated with 2,4,5,2',4',5'-hexachlorobiphenyl co-treated with PCB 180] results in decreased expression of SCP2D1 mRNA (PMID 25510870)
- [2,4,4'-trichlorobiphenyl co-treated with 2,5,2',5'-tetrachlorobiphenyl co-treated with 2,4,5,2',5'-pentachlorobiphenyl co-treated with 2,2',3',4,4',5-hexachlorobiphenyl co-treated with 2,4,5,2',4',5'-hexachlorobiphenyl co-treated with PCB 180] results in increased expression of SCRT2 mRNA (PMID 25510870)
- [2,4,4'-trichlorobiphenyl co-treated with 2,5,2',5'-tetrachlorobiphenyl co-treated with 2,4,5,2',5'-pentachlorobiphenyl co-treated with 2,2',3',4,4',5-hexachlorobiphenyl co-treated with 2,4,5,2',4',5'-hexachlorobiphenyl co-treated with PCB 180] results in decreased expression of SCX mRNA (PMID 25510870)
- [2,4,4'-trichlorobiphenyl co-treated with 2,5,2',5'-tetrachlorobiphenyl co-treated with 2,4,5,2',5'-pentachlorobiphenyl co-treated with 2,2',3',4,4',5-hexachlorobiphenyl co-treated with 2,4,5,2',4',5'-hexachlorobiphenyl co-treated with PCB 180] results in decreased expression of SEBOX mRNA (PMID 25510870)
- [2,4,4'-trichlorobiphenyl co-treated with 2,5,2',5'-tetrachlorobiphenyl co-treated with 2,4,5,2',5'-pentachlorobiphenyl co-treated with 2,2',3',4,4',5-hexachlorobiphenyl co-treated with 2,4,5,2',4',5'-hexachlorobiphenyl co-treated with PCB 180] results in decreased expression of SEC16B mRNA (PMID 25510870)
- [2,4,4'-trichlorobiphenyl co-treated with 2,5,2',5'-tetrachlorobiphenyl co-treated with 2,4,5,2',5'-pentachlorobiphenyl co-treated with 2,2',3',4,4',5-hexachlorobiphenyl co-treated with 2,4,5,2',4',5'-hexachlorobiphenyl co-treated with PCB 180] results in decreased expression of SELP mRNA (PMID 25510870)
- [2,4,4'-trichlorobiphenyl co-treated with 2,5,2',5'-tetrachlorobiphenyl co-treated with 2,4,5,2',5'-pentachlorobiphenyl co-treated with 2,2',3',4,4',5-hexachlorobiphenyl co-treated with 2,4,5,2',4',5'-hexachlorobiphenyl co-treated with PCB 180] results in decreased expression of SEMA3A mRNA (PMID 25510870)
- [2,4,4'-trichlorobiphenyl co-treated with 2,5,2',5'-tetrachlorobiphenyl co-treated with 2,4,5,2',5'-pentachlorobiphenyl co-treated with 2,2',3',4,4',5-hexachlorobiphenyl co-treated with 2,4,5,2',4',5'-hexachlorobiphenyl co-treated with PCB 180] results in increased expression of SEMA6A mRNA (PMID 25510870)
- [2,4,4'-trichlorobiphenyl co-treated with 2,5,2',5'-tetrachlorobiphenyl co-treated with 2,4,5,2',5'-pentachlorobiphenyl co-treated with 2,2',3',4,4',5-hexachlorobiphenyl co-treated with 2,4,5,2',4',5'-hexachlorobiphenyl co-treated with PCB 180] results in increased expression of SENP1 mRNA (PMID 25510870)
- [2,4,4'-trichlorobiphenyl co-treated with 2,5,2',5'-tetrachlorobiphenyl co-treated with 2,4,5,2',5'-pentachlorobiphenyl co-treated with 2,2',3',4,4',5-hexachlorobiphenyl co-treated with 2,4,5,2',4',5'-hexachlorobiphenyl co-treated with PCB 180] results in increased expression of SERINC2 mRNA (PMID 25510870)
- [2,4,4'-trichlorobiphenyl co-treated with 2,5,2',5'-tetrachlorobiphenyl co-treated with 2,4,5,2',5'-pentachlorobiphenyl co-treated with 2,2',3',4,4',5-hexachlorobiphenyl co-treated with 2,4,5,2',4',5'-hexachlorobiphenyl co-treated with PCB 180] results in decreased expression of SERPINB9C mRNA (PMID 25510870)
- [2,4,4'-trichlorobiphenyl co-treated with 2,5,2',5'-tetrachlorobiphenyl co-treated with 2,4,5,2',5'-pentachlorobiphenyl co-treated with 2,2',3',4,4',5-hexachlorobiphenyl co-treated with 2,4,5,2',4',5'-hexachlorobiphenyl co-treated with PCB 180] results in increased expression of SERPING1 mRNA (PMID 25510870)
- [2,4,4'-trichlorobiphenyl co-treated with 2,5,2',5'-tetrachlorobiphenyl co-treated with 2,4,5,2',5'-pentachlorobiphenyl co-treated with 2,2',3',4,4',5-hexachlorobiphenyl co-treated with 2,4,5,2',4',5'-hexachlorobiphenyl co-treated with PCB 180] results in increased expression of SETBP1 mRNA (PMID 25510870)
- [2,4,4'-trichlorobiphenyl co-treated with 2,5,2',5'-tetrachlorobiphenyl co-treated with 2,4,5,2',5'-pentachlorobiphenyl co-treated with 2,2',3',4,4',5-hexachlorobiphenyl co-treated with 2,4,5,2',4',5'-hexachlorobiphenyl co-treated with PCB 180] results in increased expression of SFRP1 mRNA (PMID 25510870)
- [2,4,4'-trichlorobiphenyl co-treated with 2,5,2',5'-tetrachlorobiphenyl co-treated with 2,4,5,2',5'-pentachlorobiphenyl co-treated with 2,2',3',4,4',5-hexachlorobiphenyl co-treated with 2,4,5,2',4',5'-hexachlorobiphenyl co-treated with PCB 180] results in increased expression of SFXN2 mRNA (PMID 25510870)
- [2,4,4'-trichlorobiphenyl co-treated with 2,5,2',5'-tetrachlorobiphenyl co-treated with 2,4,5,2',5'-pentachlorobiphenyl co-treated with 2,2',3',4,4',5-hexachlorobiphenyl co-treated with 2,4,5,2',4',5'-hexachlorobiphenyl co-treated with PCB 180] results in increased expression of SGMS1 mRNA (PMID 25510870)
- [2,4,4'-trichlorobiphenyl co-treated with 2,5,2',5'-tetrachlorobiphenyl co-treated with 2,4,5,2',5'-pentachlorobiphenyl co-treated with 2,2',3',4,4',5-hexachlorobiphenyl co-treated with 2,4,5,2',4',5'-hexachlorobiphenyl co-treated with PCB 180] results in increased expression of SGO1 mRNA (PMID 25510870)
- [2,4,4'-trichlorobiphenyl co-treated with 2,5,2',5'-tetrachlorobiphenyl co-treated with 2,4,5,2',5'-pentachlorobiphenyl co-treated with 2,2',3',4,4',5-hexachlorobiphenyl co-treated with 2,4,5,2',4',5'-hexachlorobiphenyl co-treated with PCB 180] results in decreased expression of SGSM2 mRNA (PMID 25510870)
- [2,4,4'-trichlorobiphenyl co-treated with 2,5,2',5'-tetrachlorobiphenyl co-treated with 2,4,5,2',5'-pentachlorobiphenyl co-treated with 2,2',3',4,4',5-hexachlorobiphenyl co-treated with 2,4,5,2',4',5'-hexachlorobiphenyl co-treated with PCB 180] results in decreased expression of SGSM3 mRNA (PMID 25510870)
- [2,4,4'-trichlorobiphenyl co-treated with 2,5,2',5'-tetrachlorobiphenyl co-treated with 2,4,5,2',5'-pentachlorobiphenyl co-treated with 2,2',3',4,4',5-hexachlorobiphenyl co-treated with 2,4,5,2',4',5'-hexachlorobiphenyl co-treated with PCB 180] results in increased expression of SH3RF3 mRNA (PMID 25510870)
- [2,4,4'-trichlorobiphenyl co-treated with 2,5,2',5'-tetrachlorobiphenyl co-treated with 2,4,5,2',5'-pentachlorobiphenyl co-treated with 2,2',3',4,4',5-hexachlorobiphenyl co-treated with 2,4,5,2',4',5'-hexachlorobiphenyl co-treated with PCB 180] results in decreased expression of SHANK1 mRNA (PMID 25510870)
- [2,4,4'-trichlorobiphenyl co-treated with 2,5,2',5'-tetrachlorobiphenyl co-treated with 2,4,5,2',5'-pentachlorobiphenyl co-treated with 2,2',3',4,4',5-hexachlorobiphenyl co-treated with 2,4,5,2',4',5'-hexachlorobiphenyl co-treated with PCB 180] results in decreased expression of SHANK2 mRNA (PMID 25510870)
- [2,4,4'-trichlorobiphenyl co-treated with 2,5,2',5'-tetrachlorobiphenyl co-treated with 2,4,5,2',5'-pentachlorobiphenyl co-treated with 2,2',3',4,4',5-hexachlorobiphenyl co-treated with 2,4,5,2',4',5'-hexachlorobiphenyl co-treated with PCB 180] results in increased expression of SHCBP1 mRNA (PMID 25510870)
- [2,4,4'-trichlorobiphenyl co-treated with 2,5,2',5'-tetrachlorobiphenyl co-treated with 2,4,5,2',5'-pentachlorobiphenyl co-treated with 2,2',3',4,4',5-hexachlorobiphenyl co-treated with 2,4,5,2',4',5'-hexachlorobiphenyl co-treated with PCB 180] results in increased expression of SHE mRNA (PMID 25510870)
- [2,4,4'-trichlorobiphenyl co-treated with 2,5,2',5'-tetrachlorobiphenyl co-treated with 2,4,5,2',5'-pentachlorobiphenyl co-treated with 2,2',3',4,4',5-hexachlorobiphenyl co-treated with 2,4,5,2',4',5'-hexachlorobiphenyl co-treated with PCB 180] results in increased expression of SHISAL2B mRNA (PMID 25510870)
- [2,4,4'-trichlorobiphenyl co-treated with 2,5,2',5'-tetrachlorobiphenyl co-treated with 2,4,5,2',5'-pentachlorobiphenyl co-treated with 2,2',3',4,4',5-hexachlorobiphenyl co-treated with 2,4,5,2',4',5'-hexachlorobiphenyl co-treated with PCB 180] results in decreased expression of SIGLECH mRNA (PMID 25510870)
- [2,4,4'-trichlorobiphenyl co-treated with 2,5,2',5'-tetrachlorobiphenyl co-treated with 2,4,5,2',5'-pentachlorobiphenyl co-treated with 2,2',3',4,4',5-hexachlorobiphenyl co-treated with 2,4,5,2',4',5'-hexachlorobiphenyl co-treated with PCB 180] results in increased expression of SIRPB1A mRNA (PMID 25510870)
- [2,4,4'-trichlorobiphenyl co-treated with 2,5,2',5'-tetrachlorobiphenyl co-treated with 2,4,5,2',5'-pentachlorobiphenyl co-treated with 2,2',3',4,4',5-hexachlorobiphenyl co-treated with 2,4,5,2',4',5'-hexachlorobiphenyl co-treated with PCB 180] results in increased expression of SIRPB1B mRNA (PMID 25510870)
- [2,4,4'-trichlorobiphenyl co-treated with 2,5,2',5'-tetrachlorobiphenyl co-treated with 2,4,5,2',5'-pentachlorobiphenyl co-treated with 2,2',3',4,4',5-hexachlorobiphenyl co-treated with 2,4,5,2',4',5'-hexachlorobiphenyl co-treated with PCB 180] results in increased expression of SKA1 mRNA (PMID 25510870)
- [2,4,4'-trichlorobiphenyl co-treated with 2,5,2',5'-tetrachlorobiphenyl co-treated with 2,4,5,2',5'-pentachlorobiphenyl co-treated with 2,2',3',4,4',5-hexachlorobiphenyl co-treated with 2,4,5,2',4',5'-hexachlorobiphenyl co-treated with PCB 180] results in increased expression of SKA3 mRNA (PMID 25510870)
- [2,4,4'-trichlorobiphenyl co-treated with 2,5,2',5'-tetrachlorobiphenyl co-treated with 2,4,5,2',5'-pentachlorobiphenyl co-treated with 2,2',3',4,4',5-hexachlorobiphenyl co-treated with 2,4,5,2',4',5'-hexachlorobiphenyl co-treated with PCB 180] results in increased expression of SKINT3 mRNA (PMID 25510870)
- [2,4,4'-trichlorobiphenyl co-treated with 2,5,2',5'-tetrachlorobiphenyl co-treated with 2,4,5,2',5'-pentachlorobiphenyl co-treated with 2,2',3',4,4',5-hexachlorobiphenyl co-treated with 2,4,5,2',4',5'-hexachlorobiphenyl co-treated with PCB 180] results in decreased expression of SLC12A8 mRNA (PMID 25510870)
- [2,4,4'-trichlorobiphenyl co-treated with 2,5,2',5'-tetrachlorobiphenyl co-treated with 2,4,5,2',5'-pentachlorobiphenyl co-treated with 2,2',3',4,4',5-hexachlorobiphenyl co-treated with 2,4,5,2',4',5'-hexachlorobiphenyl co-treated with PCB 180] results in decreased expression of SLC16A7 mRNA (PMID 25510870)
- [2,4,4'-trichlorobiphenyl co-treated with 2,5,2',5'-tetrachlorobiphenyl co-treated with 2,4,5,2',5'-pentachlorobiphenyl co-treated with 2,2',3',4,4',5-hexachlorobiphenyl co-treated with 2,4,5,2',4',5'-hexachlorobiphenyl co-treated with PCB 180] results in decreased expression of SLC16A8 mRNA (PMID 25510870)
- [2,4,4'-trichlorobiphenyl co-treated with 2,5,2',5'-tetrachlorobiphenyl co-treated with 2,4,5,2',5'-pentachlorobiphenyl co-treated with 2,2',3',4,4',5-hexachlorobiphenyl co-treated with 2,4,5,2',4',5'-hexachlorobiphenyl co-treated with PCB 180] results in increased expression of SLC17A6 mRNA (PMID 25510870)
- [2,4,4'-trichlorobiphenyl co-treated with 2,5,2',5'-tetrachlorobiphenyl co-treated with 2,4,5,2',5'-pentachlorobiphenyl co-treated with 2,2',3',4,4',5-hexachlorobiphenyl co-treated with 2,4,5,2',4',5'-hexachlorobiphenyl co-treated with PCB 180] results in increased expression of SLC18A2 mRNA (PMID 25510870)
- [2,4,4'-trichlorobiphenyl co-treated with 2,5,2',5'-tetrachlorobiphenyl co-treated with 2,4,5,2',5'-pentachlorobiphenyl co-treated with 2,2',3',4,4',5-hexachlorobiphenyl co-treated with 2,4,5,2',4',5'-hexachlorobiphenyl co-treated with PCB 180] results in increased expression of SLC1A5 mRNA (PMID 25510870)
- [2,4,4'-trichlorobiphenyl co-treated with 2,5,2',5'-tetrachlorobiphenyl co-treated with 2,4,5,2',5'-pentachlorobiphenyl co-treated with 2,2',3',4,4',5-hexachlorobiphenyl co-treated with 2,4,5,2',4',5'-hexachlorobiphenyl co-treated with PCB 180] results in decreased expression of SLC1A6 mRNA (PMID 25510870)
- [2,4,4'-trichlorobiphenyl co-treated with 2,5,2',5'-tetrachlorobiphenyl co-treated with 2,4,5,2',5'-pentachlorobiphenyl co-treated with 2,2',3',4,4',5-hexachlorobiphenyl co-treated with 2,4,5,2',4',5'-hexachlorobiphenyl co-treated with PCB 180] results in decreased expression of SLC22A6 mRNA (PMID 25510870)
- [2,4,4'-trichlorobiphenyl co-treated with 2,5,2',5'-tetrachlorobiphenyl co-treated with 2,4,5,2',5'-pentachlorobiphenyl co-treated with 2,2',3',4,4',5-hexachlorobiphenyl co-treated with 2,4,5,2',4',5'-hexachlorobiphenyl co-treated with PCB 180] results in increased expression of SLC22A8 mRNA (PMID 25510870)
- [2,4,4'-trichlorobiphenyl co-treated with 2,5,2',5'-tetrachlorobiphenyl co-treated with 2,4,5,2',5'-pentachlorobiphenyl co-treated with 2,2',3',4,4',5-hexachlorobiphenyl co-treated with 2,4,5,2',4',5'-hexachlorobiphenyl co-treated with PCB 180] results in increased expression of SLC25A27 mRNA (PMID 25510870)
- [2,4,4'-trichlorobiphenyl co-treated with 2,5,2',5'-tetrachlorobiphenyl co-treated with 2,4,5,2',5'-pentachlorobiphenyl co-treated with 2,2',3',4,4',5-hexachlorobiphenyl co-treated with 2,4,5,2',4',5'-hexachlorobiphenyl co-treated with PCB 180] results in increased expression of SLC29A1 mRNA (PMID 25510870)
- [2,4,4'-trichlorobiphenyl co-treated with 2,5,2',5'-tetrachlorobiphenyl co-treated with 2,4,5,2',5'-pentachlorobiphenyl co-treated with 2,2',3',4,4',5-hexachlorobiphenyl co-treated with 2,4,5,2',4',5'-hexachlorobiphenyl co-treated with PCB 180] results in decreased expression of SLC32A1 mRNA (PMID 25510870)
- [2,4,4'-trichlorobiphenyl co-treated with 2,5,2',5'-tetrachlorobiphenyl co-treated with 2,4,5,2',5'-pentachlorobiphenyl co-treated with 2,2',3',4,4',5-hexachlorobiphenyl co-treated with 2,4,5,2',4',5'-hexachlorobiphenyl co-treated with PCB 180] results in decreased expression of SLC35F3 mRNA (PMID 25510870)
- [2,4,4'-trichlorobiphenyl co-treated with 2,5,2',5'-tetrachlorobiphenyl co-treated with 2,4,5,2',5'-pentachlorobiphenyl co-treated with 2,2',3',4,4',5-hexachlorobiphenyl co-treated with 2,4,5,2',4',5'-hexachlorobiphenyl co-treated with PCB 180] results in decreased expression of SLC38A10 mRNA (PMID 25510870)
- [2,4,4'-trichlorobiphenyl co-treated with 2,5,2',5'-tetrachlorobiphenyl co-treated with 2,4,5,2',5'-pentachlorobiphenyl co-treated with 2,2',3',4,4',5-hexachlorobiphenyl co-treated with 2,4,5,2',4',5'-hexachlorobiphenyl co-treated with PCB 180] results in increased expression of SLC38A9 mRNA (PMID 25510870)
- [2,4,4'-trichlorobiphenyl co-treated with 2,5,2',5'-tetrachlorobiphenyl co-treated with 2,4,5,2',5'-pentachlorobiphenyl co-treated with 2,2',3',4,4',5-hexachlorobiphenyl co-treated with 2,4,5,2',4',5'-hexachlorobiphenyl co-treated with PCB 180] results in increased expression of SLC39A10 mRNA (PMID 25510870)
- [2,4,4'-trichlorobiphenyl co-treated with 2,5,2',5'-tetrachlorobiphenyl co-treated with 2,4,5,2',5'-pentachlorobiphenyl co-treated with 2,2',3',4,4',5-hexachlorobiphenyl co-treated with 2,4,5,2',4',5'-hexachlorobiphenyl co-treated with PCB 180] results in increased expression of SLC46A2 mRNA (PMID 25510870)
- [2,4,4'-trichlorobiphenyl co-treated with 2,5,2',5'-tetrachlorobiphenyl co-treated with 2,4,5,2',5'-pentachlorobiphenyl co-treated with 2,2',3',4,4',5-hexachlorobiphenyl co-treated with 2,4,5,2',4',5'-hexachlorobiphenyl co-treated with PCB 180] results in decreased expression of SLC4A10 mRNA (PMID 25510870)
- [2,4,4'-trichlorobiphenyl co-treated with 2,5,2',5'-tetrachlorobiphenyl co-treated with 2,4,5,2',5'-pentachlorobiphenyl co-treated with 2,2',3',4,4',5-hexachlorobiphenyl co-treated with 2,4,5,2',4',5'-hexachlorobiphenyl co-treated with PCB 180] results in decreased expression of SLC4A5 mRNA (PMID 25510870)
- [2,4,4'-trichlorobiphenyl co-treated with 2,5,2',5'-tetrachlorobiphenyl co-treated with 2,4,5,2',5'-pentachlorobiphenyl co-treated with 2,2',3',4,4',5-hexachlorobiphenyl co-treated with 2,4,5,2',4',5'-hexachlorobiphenyl co-treated with PCB 180] results in decreased expression of SLC51B mRNA (PMID 25510870)
- [2,4,4'-trichlorobiphenyl co-treated with 2,5,2',5'-tetrachlorobiphenyl co-treated with 2,4,5,2',5'-pentachlorobiphenyl co-treated with 2,2',3',4,4',5-hexachlorobiphenyl co-treated with 2,4,5,2',4',5'-hexachlorobiphenyl co-treated with PCB 180] results in decreased expression of SLC5A1 mRNA (PMID 25510870)
- [2,4,4'-trichlorobiphenyl co-treated with 2,5,2',5'-tetrachlorobiphenyl co-treated with 2,4,5,2',5'-pentachlorobiphenyl co-treated with 2,2',3',4,4',5-hexachlorobiphenyl co-treated with 2,4,5,2',4',5'-hexachlorobiphenyl co-treated with PCB 180] results in increased expression of SLC5A5 mRNA (PMID 25510870)
- [2,4,4'-trichlorobiphenyl co-treated with 2,5,2',5'-tetrachlorobiphenyl co-treated with 2,4,5,2',5'-pentachlorobiphenyl co-treated with 2,2',3',4,4',5-hexachlorobiphenyl co-treated with 2,4,5,2',4',5'-hexachlorobiphenyl co-treated with PCB 180] results in increased expression of SLC6A2 mRNA (PMID 25510870)
- [2,4,4'-trichlorobiphenyl co-treated with 2,5,2',5'-tetrachlorobiphenyl co-treated with 2,4,5,2',5'-pentachlorobiphenyl co-treated with 2,2',3',4,4',5-hexachlorobiphenyl co-treated with 2,4,5,2',4',5'-hexachlorobiphenyl co-treated with PCB 180] results in increased expression of SLC7A1 mRNA (PMID 25510870)
- [2,4,4'-trichlorobiphenyl co-treated with 2,5,2',5'-tetrachlorobiphenyl co-treated with 2,4,5,2',5'-pentachlorobiphenyl co-treated with 2,2',3',4,4',5-hexachlorobiphenyl co-treated with 2,4,5,2',4',5'-hexachlorobiphenyl co-treated with PCB 180] results in decreased expression of SLC7A5 mRNA (PMID 25510870)
- [2,4,4'-trichlorobiphenyl co-treated with 2,5,2',5'-tetrachlorobiphenyl co-treated with 2,4,5,2',5'-pentachlorobiphenyl co-treated with 2,2',3',4,4',5-hexachlorobiphenyl co-treated with 2,4,5,2',4',5'-hexachlorobiphenyl co-treated with PCB 180] results in decreased expression of SLC8A1 mRNA (PMID 25510870)
- [2,4,4'-trichlorobiphenyl co-treated with 2,5,2',5'-tetrachlorobiphenyl co-treated with 2,4,5,2',5'-pentachlorobiphenyl co-treated with 2,2',3',4,4',5-hexachlorobiphenyl co-treated with 2,4,5,2',4',5'-hexachlorobiphenyl co-treated with PCB 180] results in decreased expression of SLC8B1 mRNA (PMID 25510870)
- [2,4,4'-trichlorobiphenyl co-treated with 2,5,2',5'-tetrachlorobiphenyl co-treated with 2,4,5,2',5'-pentachlorobiphenyl co-treated with 2,2',3',4,4',5-hexachlorobiphenyl co-treated with 2,4,5,2',4',5'-hexachlorobiphenyl co-treated with PCB 180] results in decreased expression of SLC9A7 mRNA (PMID 25510870)
- [2,4,4'-trichlorobiphenyl co-treated with 2,5,2',5'-tetrachlorobiphenyl co-treated with 2,4,5,2',5'-pentachlorobiphenyl co-treated with 2,2',3',4,4',5-hexachlorobiphenyl co-treated with 2,4,5,2',4',5'-hexachlorobiphenyl co-treated with PCB 180] results in decreased expression of SLCO4A1 mRNA (PMID 25510870)
- [2,4,4'-trichlorobiphenyl co-treated with 2,5,2',5'-tetrachlorobiphenyl co-treated with 2,4,5,2',5'-pentachlorobiphenyl co-treated with 2,2',3',4,4',5-hexachlorobiphenyl co-treated with 2,4,5,2',4',5'-hexachlorobiphenyl co-treated with PCB 180] results in decreased expression of SLITRK4 mRNA (PMID 25510870)
- [2,4,4'-trichlorobiphenyl co-treated with 2,5,2',5'-tetrachlorobiphenyl co-treated with 2,4,5,2',5'-pentachlorobiphenyl co-treated with 2,2',3',4,4',5-hexachlorobiphenyl co-treated with 2,4,5,2',4',5'-hexachlorobiphenyl co-treated with PCB 180] results in increased expression of SMARCD1 mRNA (PMID 25510870)
- [2,4,4'-trichlorobiphenyl co-treated with 2,5,2',5'-tetrachlorobiphenyl co-treated with 2,4,5,2',5'-pentachlorobiphenyl co-treated with 2,2',3',4,4',5-hexachlorobiphenyl co-treated with 2,4,5,2',4',5'-hexachlorobiphenyl co-treated with PCB 180] results in increased expression of SMC2 mRNA (PMID 25510870)
- [2,4,4'-trichlorobiphenyl co-treated with 2,5,2',5'-tetrachlorobiphenyl co-treated with 2,4,5,2',5'-pentachlorobiphenyl co-treated with 2,2',3',4,4',5-hexachlorobiphenyl co-treated with 2,4,5,2',4',5'-hexachlorobiphenyl co-treated with PCB 180] results in decreased expression of SMC2OS mRNA (PMID 25510870)
- [2,4,4'-trichlorobiphenyl co-treated with 2,5,2',5'-tetrachlorobiphenyl co-treated with 2,4,5,2',5'-pentachlorobiphenyl co-treated with 2,2',3',4,4',5-hexachlorobiphenyl co-treated with 2,4,5,2',4',5'-hexachlorobiphenyl co-treated with PCB 180] results in increased expression of SMC4 mRNA (PMID 25510870)
- [2,4,4'-trichlorobiphenyl co-treated with 2,5,2',5'-tetrachlorobiphenyl co-treated with 2,4,5,2',5'-pentachlorobiphenyl co-treated with 2,2',3',4,4',5-hexachlorobiphenyl co-treated with 2,4,5,2',4',5'-hexachlorobiphenyl co-treated with PCB 180] results in increased expression of SMCHD1 mRNA (PMID 25510870)
- [2,4,4'-trichlorobiphenyl co-treated with 2,5,2',5'-tetrachlorobiphenyl co-treated with 2,4,5,2',5'-pentachlorobiphenyl co-treated with 2,2',3',4,4',5-hexachlorobiphenyl co-treated with 2,4,5,2',4',5'-hexachlorobiphenyl co-treated with PCB 180] results in decreased expression of SMIM1 mRNA (PMID 25510870)
- [2,4,4'-trichlorobiphenyl co-treated with 2,5,2',5'-tetrachlorobiphenyl co-treated with 2,4,5,2',5'-pentachlorobiphenyl co-treated with 2,2',3',4,4',5-hexachlorobiphenyl co-treated with 2,4,5,2',4',5'-hexachlorobiphenyl co-treated with PCB 180] results in decreased expression of SMIM15 mRNA (PMID 25510870)
- [2,4,4'-trichlorobiphenyl co-treated with 2,5,2',5'-tetrachlorobiphenyl co-treated with 2,4,5,2',5'-pentachlorobiphenyl co-treated with 2,2',3',4,4',5-hexachlorobiphenyl co-treated with 2,4,5,2',4',5'-hexachlorobiphenyl co-treated with PCB 180] results in decreased expression of SMIM20 mRNA (PMID 25510870)
- [2,4,4'-trichlorobiphenyl co-treated with 2,5,2',5'-tetrachlorobiphenyl co-treated with 2,4,5,2',5'-pentachlorobiphenyl co-treated with 2,2',3',4,4',5-hexachlorobiphenyl co-treated with 2,4,5,2',4',5'-hexachlorobiphenyl co-treated with PCB 180] results in increased expression of SMPD3 mRNA (PMID 25510870)
- [2,4,4'-trichlorobiphenyl co-treated with 2,5,2',5'-tetrachlorobiphenyl co-treated with 2,4,5,2',5'-pentachlorobiphenyl co-treated with 2,2',3',4,4',5-hexachlorobiphenyl co-treated with 2,4,5,2',4',5'-hexachlorobiphenyl co-treated with PCB 180] results in decreased expression of SMPX mRNA (PMID 25510870)
- [2,4,4'-trichlorobiphenyl co-treated with 2,5,2',5'-tetrachlorobiphenyl co-treated with 2,4,5,2',5'-pentachlorobiphenyl co-treated with 2,2',3',4,4',5-hexachlorobiphenyl co-treated with 2,4,5,2',4',5'-hexachlorobiphenyl co-treated with PCB 180] results in decreased expression of SMYD1 mRNA (PMID 25510870)
- [2,4,4'-trichlorobiphenyl co-treated with 2,5,2',5'-tetrachlorobiphenyl co-treated with 2,4,5,2',5'-pentachlorobiphenyl co-treated with 2,2',3',4,4',5-hexachlorobiphenyl co-treated with 2,4,5,2',4',5'-hexachlorobiphenyl co-treated with PCB 180] results in increased expression of SNAPIN mRNA (PMID 25510870)
- [2,4,4'-trichlorobiphenyl co-treated with 2,5,2',5'-tetrachlorobiphenyl co-treated with 2,4,5,2',5'-pentachlorobiphenyl co-treated with 2,2',3',4,4',5-hexachlorobiphenyl co-treated with 2,4,5,2',4',5'-hexachlorobiphenyl co-treated with PCB 180] results in decreased expression of SNHG9 mRNA (PMID 25510870)
- [2,4,4'-trichlorobiphenyl co-treated with 2,5,2',5'-tetrachlorobiphenyl co-treated with 2,4,5,2',5'-pentachlorobiphenyl co-treated with 2,2',3',4,4',5-hexachlorobiphenyl co-treated with 2,4,5,2',4',5'-hexachlorobiphenyl co-treated with PCB 180] results in decreased expression of SNRK mRNA (PMID 25510870)
- [2,4,4'-trichlorobiphenyl co-treated with 2,5,2',5'-tetrachlorobiphenyl co-treated with 2,4,5,2',5'-pentachlorobiphenyl co-treated with 2,2',3',4,4',5-hexachlorobiphenyl co-treated with 2,4,5,2',4',5'-hexachlorobiphenyl co-treated with PCB 180] results in decreased expression of SNRNP35 mRNA (PMID 25510870)
- [2,4,4'-trichlorobiphenyl co-treated with 2,5,2',5'-tetrachlorobiphenyl co-treated with 2,4,5,2',5'-pentachlorobiphenyl co-treated with 2,2',3',4,4',5-hexachlorobiphenyl co-treated with 2,4,5,2',4',5'-hexachlorobiphenyl co-treated with PCB 180] results in decreased expression of SNTG1 mRNA (PMID 25510870)
- [2,4,4'-trichlorobiphenyl co-treated with 2,5,2',5'-tetrachlorobiphenyl co-treated with 2,4,5,2',5'-pentachlorobiphenyl co-treated with 2,2',3',4,4',5-hexachlorobiphenyl co-treated with 2,4,5,2',4',5'-hexachlorobiphenyl co-treated with PCB 180] results in increased expression of SNX29 mRNA (PMID 25510870)
- [2,4,4'-trichlorobiphenyl co-treated with 2,5,2',5'-tetrachlorobiphenyl co-treated with 2,4,5,2',5'-pentachlorobiphenyl co-treated with 2,2',3',4,4',5-hexachlorobiphenyl co-treated with 2,4,5,2',4',5'-hexachlorobiphenyl co-treated with PCB 180] results in increased expression of SOCS2 mRNA (PMID 25510870)
- [2,4,4'-trichlorobiphenyl co-treated with 2,5,2',5'-tetrachlorobiphenyl co-treated with 2,4,5,2',5'-pentachlorobiphenyl co-treated with 2,2',3',4,4',5-hexachlorobiphenyl co-treated with 2,4,5,2',4',5'-hexachlorobiphenyl co-treated with PCB 180] results in decreased expression of SOSTDC1 mRNA (PMID 25510870)
- [2,4,4'-trichlorobiphenyl co-treated with 2,5,2',5'-tetrachlorobiphenyl co-treated with 2,4,5,2',5'-pentachlorobiphenyl co-treated with 2,2',3',4,4',5-hexachlorobiphenyl co-treated with 2,4,5,2',4',5'-hexachlorobiphenyl co-treated with PCB 180] results in decreased expression of SOWAHA mRNA (PMID 25510870)
- [2,4,4'-trichlorobiphenyl co-treated with 2,5,2',5'-tetrachlorobiphenyl co-treated with 2,4,5,2',5'-pentachlorobiphenyl co-treated with 2,2',3',4,4',5-hexachlorobiphenyl co-treated with 2,4,5,2',4',5'-hexachlorobiphenyl co-treated with PCB 180] results in increased expression of SOX11 mRNA (PMID 25510870)
